GALNT1 (Homo sapiens): relations recorded in Recon X
Pathway Commons derived these pairs by rule from the database's reactions. Any PMIDs belong to those reactions, and may not test the pair.

GALNT1 catalyses a step that follows the step catalysed by SLC35A2 [PMID 8889805, 9010752, 9399569, 9562625, 9765313, 10767557 and 5 more].
GALNT1 catalyses a step that precedes the step catalysed by C1GALT1 [PMID 9765313, 10767557, 11677243, 12417297, 12507512, 12634319 and 1 more]; ENTPD4 [PMID 9556635, 9765313, 10393803, 10767557, 10858452, 12417297 and 3 more]; GCNT1 [PMID 9765313, 9915862, 10767557, 12417297, 12507512, 12634319 and 1 more]; ST6GALNAC1 [PMID 9765313, 10767557, 12417297, 12507512, 12634319, 15147861].
GALNT1 controls consumption of UDP-N-acetyl-D-galactosamine(2-) [PMID 9295285, 9394011, 9765313, 10767557, 12417297, 12507512 and 3 more].
GALNT1 controls production of Tn antigen [PMID 9765313, 10767557, 12417297, 12507512, 12634319, 15147861]; UDP(3-) [PMID 7592619, 8690719, 9295285, 9394011, 9765313, 10767557 and 5 more].